Complex: SNARE complex (Stx1a, Snap25, Vamp2)
Species: Rattus norvegicus
Database: CORUM
Description: SNARE (N-ethylmaleimide-sensitive factor attachment protein receptor) complexes are responsible for membrane fusion in the secretory pathway.
Functions: vesicle fusion; synaptic vesicle transport; synaptic vesicle exocytosis
Purification: x-ray crystallography
Reference: PMID 15316007

Subunits (3):
- Vamp2 (vesicle-associated membrane protein 2): Vesicle-associated membrane protein 2
- Snap25 (synaptosome associated protein 25): Synaptosomal-associated protein 25
- Stx1a (syntaxin 1A): Syntaxin-1A
